Data on one enzyme class from the literature (BRENDA) (part 2 of 2)

Stroebel, D.; Choquet, Y.; Popot, J.L.; Picot, D. An atypical haem in the cytochrome b6f complex (2003), Nature, 426, 413-418.
Organisms: Chlamydomonas reinhardtii
Natural substrates and products: photosystem I and II are reaction centers that capture light energy in order to drive oxygenic photosynthesis. They can only do so by interacting with multisubunit cytochrome b6f complex. This complex receives electrons from photosystem II and passes them to phosptosystem I, pumping protons across the membrane and powering the Q-cycle. Cytochrome b6f can switch to a cyclic mode of electron transfer around photosystem I using an unknown pathway
Cofactors: heme (atypical as it is covalently bound by one thioether linkage and has no axial amino acid ligand)
Crystal structure: vapour diffusion hanging drop method, X-ray structure at 3.1 A

Kurisu, G.; Zhang, H.; Smith, J.L.; Cramer, W.A. Structure of the cytochrome b6f complex of oxygenic photosynthesis: tuning the cavity (2003), Science, 302, 1009-1014.
Organisms: Mastigocladus laminosus
Inhibitors (-): 8-hydroxy-5,7-dimethoxy-3-methyl-2-tridecyl-4H-chromen-4-one
Crystal structure: 3.0 A crystal structure, native enzyme and enzyme in complex with 8-hydroxy-5,7-dimethoxy-3-methyl-2-tridecyl-4H-chromen-4-one or with 2,5-dibromo-5-methyl-6-isopropyl-benzoquinone

Popescu, C.E.; Borza, T.; Bielawski, J.P.; Lee, R.W. Evolutionary rates and expression level in Chlamydomonas (2006), Genetics, 172, 1567-1576.
Organisms: Chlamydomonas incerta
Organism: Chlamydomonas incerta; Chlamydomonas incerta SAG 7.73

Zatsman, A.I.; Zhang, H.; Gunderson, W.A.; Cramer, W.A.; Hendrich, M.P. Heme-heme interactions in the cytochrome b6f complex: EPR spectroscopy and correlation with structure (2006), J. Am. Chem. Soc., 128, 14246-14247.
Organisms: Cyanobacterium sp.
Substrates and products: plastoquinol + plastocyanin -> plastoquinone + reduced plastocyanin
Cofactors: heme (heme f, heme bp and heme bn and heme cn per monomer)
Metals and ions: 2Fe-2S (one [2Fe-2S]-cluster per monomer)
Subunits: dimer
Molecular weight: 220000 Da

Finazzi, G. The central role of the green alga Chlamydomonas reinhardtii in revealing the mechanism of state transitions (2005), J. Exp. Bot., 56, 383-388.
Organisms: Chlamydomonas reinhardtii, Mastigocladus laminosus
Substrates and products: plastoquinol + plastocyanin -> plastoquinone + reduced plastocyanin [Chlamydomonas reinhardtii, Mastigocladus laminosus]
Cofactors: heme (contains four hemes) [Chlamydomonas reinhardtii, Mastigocladus laminosus]
Inhibitors (-): 2,5-dibromo-6-methyl-3-isopropyl-1,4-benzochinon [Chlamydomonas reinhardtii, Mastigocladus laminosus]

Nosenko, T.; Lidie, K.L.; Van Dolah, F.M.; Lindquist, E.; Cheng, J.; Bhattacharya, D. Chimeric plastid proteome in the florida "red tide" dinoflagellate Karenia brevis (2006), Mol. Biol. Evol., 23, 2026-2038.
Organisms: Karenia brevis
Metals and ions: 2Fe-2S

Rosso, D.; Ivanov, A.G.; Fu, A.; Geisler-Lee, J.; Hendrickson, L.; Geisler, M.; Stewart, G.; Krol, M.; Hurry, V.; Rodermel, S.R.; Maxwell, D.P.; Huner, N.P. IMMUTANS does not act as a stress-induced safety valve in the protection of the photosynthetic apparatus of Arabidopsis during steady-state photosynthesis (2006), Plant Physiol., 142, 574-585.
Organisms: Arabidopsis thaliana
Substrates and products: plastoquinol + ? -> plastoquinone + ?
Inhibitors (-): 2,5-dibromo-3-methyl-6-isopropylbenzoquinone
Localisation: chloroplast
Source tissue: leaf

Alric, J.; Pierre, Y.; Picot, D.; Lavergne, J.; Rappaport, F. Spectral and redox characterization of the heme ci of the cytochrome b6f complex (2005), Proc. Natl. Acad. Sci. USA, 102, 15860-15865.
Organisms: Chlamydomonas reinhardtii
Substrates and products: plastoquinol + plastocyanin -> plastoquinone + reduced plastocyanin
Cofactors: heme (one heme f, two heme b, and one heme ci)
Inhibitors (-): 2-n-Nonyl-4-hydroxyquinoline N-oxide (0.0005 mM); no inhibition by 0.3 mM decyl-plastoquinone
pH range: 7-8

Reisinger, V.; Hertle, A.P.; Ploescher, M.; Eichacker, L.A. Cytochrome b6f is a dimeric protochlorophyll a binding complex in etioplasts (2008), FEBS J., 275, 1018-1024.
Organisms: Hordeum vulgare
Localisation: etioplast (cytochrome b6f is a dimeric protochlorophyll a binding complex in etioplasts)

Schoettler, M.A.; Fluegel, C.; Thiele, W.; Bock, R. Knock-out of the plastid-encoded PetL subunit results in reduced stability and accelerated leaf age-dependent loss of the cytochrome b6f complex (2007), J. Biol. Chem., 282, 976-985.
Organisms: Nicotiana tabacum
Source tissue: leaf (efficient cytochrome b6f complex biogenesis occurs only in young leaves. The capacity for de novo synthesis of the complex is very low in mature and aging leaves. Ontogenetic down-regulation of cytochrome b6f complex biogenesis occurs at the post-transcriptional level)

Lezhneva, L.; Kuras, R.; Ephritikhine, G.; de Vitry, C. A novel pathway of cytochrome c biogenesis is involved in the assembly of the cytochrome b6f complex in Arabidopsis chloroplasts (2008), J. Biol. Chem., 283, 24608-24616.
Organisms: Arabidopsis sp.
Natural substrates and products: a pathway of cytochrome c biogenesis is involved in the assembly of the cytochrome b6f complex in Arabidopsis chloroplasts
Localisation: chloroplast

Dashdorj, N.; Yamashita, E.; Schaibley, J.; Cramer, W.A.; Savikhin, S. Ultrafast optical pump-probe studies of the cytochrome b(6)f complex in solution and crystalline states (2007), J. Phys. Chem. B, 111, 14405-14410.
Organisms: Mastigocladus laminosus

Lyska, D.; Paradies, S.; Meierhoff, K.; Westhoff, P. HCF208, a homolog of Chlamydomonas CCB2, is required for accumulation of native cytochrome b6 in Arabidopsis thaliana (2007), Plant Cell Physiol., 48, 1737-1746.
Organisms: Arabidopsis thaliana
Cofactors: heme (cytochrome b6 subunit of the cytochrome b6f complex is a multiheme protein. Two b-type hemes are bound non-covalently to the protein, whereas the third heme (heme cn) is covalently attached via an atypical thioether bond. HCF208, a homolog of Chlamydomonas CCB2, is required for accumulation of native cytochrome b6 in Arabidopsis thaliana)

Schwenkert, S.; Legen, J.; Takami, T.; Shikanai, T.; Herrmann, R.G.; Meurer, J. Role of the low-molecular-weight subunits PetL, PetG, and PetN in assembly, stability, and dimerization of the cytochrome b6f complex in tobacco (2007), Plant Physiol., 144, 1924-1935.
Organisms: Nicotiana tabacum
Subunits: subunit PetL is primarily required for proper conformation of the Rieske protein, leading to stability and formation of dimeric Cyt b6 f complexes. PetL is dispensable for photoautotrophic growth, but crucial for accumulation of dimeric Cyt b6 f complexes and photosynthetic redox regulation in tobacco

Schneider, D.; Volkmer, T.; Roegner, M. PetG and PetN, but not PetL, are essential subunits of the cytochrome b6f complex from Synechocystis PCC 6803 (2007), Res. Microbiol., 158, 45-50.
Organisms: Synechocystis sp.
Subunits: PetG is an essential subunit of the cytochrome b6f complex; PetL is not an essential subunit of the cytochrome b6f complex; PetN is an essential subunit of the cytochrome b6f complex

Yan, J.; Dashdorj, N.; Baniulis, D.; Yamashita, E.; Savikhin, S.; Cramer, W.A. On the structural role of the aromatic residue environment of the chlorophyll a in the cytochrome b6f complex (2008), Biochemistry, 47, 3654-3661.
Organisms: Synechococcus sp. PCC 7002
Substrates and products: plastoquinol + 2 oxidized plastocyanin -> plastoquinone + 2 reduced plastocyanin
Variants: F133L/F135L (mutation on subunit IV, chlorophyll a binding niche); W125L (mutation on cytochrome b6, chlorophyll a binding niche); Y112F (mutation on cytochrome b6, chlorophyll a binding niche)
Cloning: His6-tagged cytochrome f
Purification: metal ion affinity chromatography

de Lacroix de Lavalette, A.; Barucq, L.; Alric, J.; Rappaport, F.; Zito, F. Is the redox state of the ci heme of the cytochrome b6f complex dependent on the occupation and structure of the Qi site and vice versa? (2009), J. Biol. Chem., 284, 20822-20829.
Organisms: Chlamydomonas reinhardtii
Variants: F40Y (subunit IV mutation, in van der Waal's contact with the plane of ci heme)
Cloning: histidine tagged cytochrome f

Baniulis, D.; Yamashita, E.; Whitelegge, J.P.; Zatsman, A.I.; Hendrich, M.P.; Hasan, S.S.; Ryan, C.M.; Cramer, W.A. Structure-Function, Stability, and Chemical Modification of the Cyanobacterial Cytochrome b6f Complex from Nostoc sp. PCC 7120 (2009), J. Biol. Chem., 284, 9861-9869.
Organisms: Nostoc sp. PCC 7120 = FACHB-418
Post-translational modification: acetylation (N-terminus of Rieske iron-sulfur protein)
Subunits: heterooligomer, subunits: cytochrome f (31769 Da), cytochrome b6 (24757 Da), Rieske iron-sulfur protein (19107 Da (acetylated), 19064 Da), subunit VI (17404 Da), PetG (4023 Da), PetM (3574 Da), PetN (3262 Da), PetL (3253 Da), masses measured by electrospray-ionization MS, purified b6f complex has a dimeric structure
Crystal structure: hanging drop, vapor-diffusion method

Baniulis, D.; Yamashita, E.; Zhang, H.; Hasan, S.S.; Cramer, W.A. Structure-function of the cytochrome b6f complex (2008), Photochem. Photobiol., 84, 1349-1358.
Organisms: Chlamydomonas reinhardtii, Mastigocladus laminosus
Inhibitors (-): 4-nitroquinoline-N-oxide (NQNO) [Mastigocladus laminosus]; tridecyl-stigmatellin [Mastigocladus laminosus]
Subunits: eight subunit, 220000 Da symmetric dimeric complex [Chlamydomonas reinhardtii]; eight subunit, 220000 Da symmetric dimeric complex, subunits: cytochrome f (32273 Da), cytochrome b6 (24712 Da), Rieske iron-sulfur protein (19295 Da), subunit VI (17528 Da), PetG (4058 Da), PetM (3841 Da), PetL (3530 Da), PetN (3304 Da), determined by electrospray mass spectrometry [Mastigocladus laminosus]
pI: 4.3 (PetM) [Mastigocladus laminosus]; 4.5 (PetG) [Mastigocladus laminosus]; 5.7 (PetN) [Mastigocladus laminosus]; 6.7 (cytochrome f) [Mastigocladus laminosus]; 6.8 (Rieske iron-sulfur protein) [Mastigocladus laminosus]; 8.1 (subunit VI) [Mastigocladus laminosus]; 9 (cytochrome b6) [Mastigocladus laminosus]; 10.2 (PetL) [Mastigocladus laminosus]

Sang, M.; Ma, F.; Xie, J.; Chen, X.B.; Wang, K.B.; Qin, X.C.; Wang, W.D.; Zhao, J.Q.; Li, L.B.; Zhang, J.P.; Kuang, T.Y. High-light induced singlet oxygen formation in cytochrome b6f complex from Bryopsis corticulans as detected by EPR spectroscopy (2010), Biophys. Chem., 146, 7-12.
Organisms: Bryopsis corticulans
Substrates and products: under white-light illumination and aerobic conditions, chlorophyll a bound in the intact Cyt b6f can be bleached by light-induced singlet oxygen. Under similar experimental conditions, singlet oxygen is also detected in the Rieske-depleted Cyt b6f complex, but not in the isolated Rieske FeS protein
Purification: ammonium sulfate precipitation and hydroxyapatite column chromatography

Twigg, A.I.; Baniulis, D.; Cramer, W.A.; Hendrich, M.P. EPR detection of an O2 surrogate bound to heme cn of the cytochrome b6f complex (2009), J. Am. Chem. Soc., 131, 12536-12537.
Organisms: Spinacia oleracea
Cofactors: heme
Function: physiological function (the membrane-embedded cytochrome b6f complex mediates electron transport between the photosystem II and photosystem I reaction center complexes in oxygenic photosynthesis)
Localisation: membrane
Subunits: homooctamer
Molecular weight: 220000 Da

Baniulis, D.; Zhang, H.; Zakharova, T.; Hasan, S.S.; Cramer, W.A. Purification and crystallization of the cyanobacterial cytochrome b6f complex (2011), Methods Mol. Biol., 684, 65-77.
Organisms: Mastigocladus laminosus, Nostoc sp., Nostoc sp. PCC 7120, Spinacia oleracea
Cofactors: heme [Spinacia oleracea, Nostoc sp., Mastigocladus laminosus]
Function: physiological function (the spinach complex contains diaphorase activity diagnostic of the 35 kDa petH polypeptide and is active in facilitating ferredoxin-dependent electron transfer from NADPH to the cytochrome b6f complex) [Spinacia oleracea, Nostoc sp., Mastigocladus laminosus]
Subunits: heterooligomer [Spinacia oleracea, Nostoc sp., Mastigocladus laminosus]
Molecular weight: 214200 Da (electrospray ionization mass spectroscopy) [Nostoc sp.]; 217100 Da (electrospray ionization mass spectroscopy) [Mastigocladus laminosus]; 286500 Da (electrospray ionization mass spectroscopy) [Spinacia oleracea]
Storage: 22°C, more than 1 week, complete loss of activity [Mastigocladus laminosus]

Ma, F.; Chen, X.B.; Sang, M.; Wang, P.; Zhang, J.P.; Li, L.B.; Kuang, T.Y. Singlet oxygen formation and chlorophyll a triplet excited state deactivation in the cytochrome b6f complex from Bryopsis corticulans (2009), Photosynth. Res., 100, 19-28.
Organisms: Bryopsis corticulans
Natural substrates and products: plastoquinol + cytochrome c6 -> plastoquinone + reduced cytochrome c6; plastoquinol + plastocyanin -> plastoquinone + reduced plastocyanin
Cofactors: heme
Function: physiological function (the pigment-protein assembly of the Cyt b6f complex per se is crucial for photo-protection)
Localisation: thylakoid membrane

Hasan, S.S.; Stofleth, J.T.; Yamashita, E.; Cramer, W.A. Lipid-induced conformational changes within the cytochrome b6f complex of oxygenic photosynthesis (2013), Biochemistry, 52, 2649-2654.
Organisms: Mastigocladus laminosus
Substrates and products: detectable conformational changes in the ISP binding site of cyt b6 f in presence of dioleoylphosphatidylglycerol and dioleoylphosphatidylcholine
Metals and ions: Fe2+ (Rieske iron-sulfur protein, ISP, containing a [2Fe-2S] cluster, conformational flexibility of the cyt b6 f ISP subunit)
Function: physiological function (cytochrome b6 f catalyzes quinone redox reactions within photosynthetic membranes to generate a transmembrane proton electrochemical gradient for ATP synthesis. A key step involves the transfer of an electron from the [2Fe-2S] cluster of the iron-sulfur protein extrinsic domain to the cytochrome f heme across a distance of 26 A, which is too large for competent electron transfer but could be bridged by translation-rotation of the iron-sulfur protein)
Localisation: thylakoid membrane
Crystal structure: hanging drop vapour diffuion method, 0.0015 ml protein solution, containing 0.135-0.18 mM protein, is mixed with 0.0015 ml of reservoir solution, containing 100 mM Tris-HCl, pH 8.5, 200 mM MgCl2, 40 mM CdCl2, and 16?17% PEG-550 monomethyl ether, 4 °C, hexagonal bipyramidal crystals appear in 24?36 h, X-ray diffraction structure determination at 2.8 A resolution
Purification: partial purification from thylakoid membranes by ammonium sulfate precipitation and hydrophobic interaction chromatography

Mulkidjanian, A. Activated Q-cycle as a common mechanism for cytochrome bc1 and cytochrome b6f complexes (2010), Biochim. Biophys. Acta, 1797, 1858-1868.
Organisms: Rhodobacter capsulatus
Natural substrates and products: plastoquinol + 2 oxidized plastocyanin + 2 H+[side 1] -> plastoquinone + 2 reduced plastocyanin + 2 H+[side 2]
Metals and ions: Zn2+ (concurrent action of Zn2+ ions on the re-reduction of cytochrome c1 by the Rieske protein, voltage generation, and proton release from the bc1)
Activators (+): the bf complex, however, can be dark-activated via reduction of heme cn by ferredoxin
Inhibitors (-): (E)-beta-methoxyacrylate stilbene (weak inhibition, retards concurrently the flashinduced re-reduction of cytochrome f, the oxidation of cytochrome b6 and the onset of voltage generation, thereby hardly affecting the rate of the flash-induced cytochrome b6 reduction and the steady turnover of the bf); 2-n-Nonyl-4-hydroxyquinoline N-oxide (weak inhibition, retards concurrently the flashinduced re-reduction of cytochrome f, the oxidation of cytochrome b6 and the onset of voltage generation, thereby hardly affecting the rate of the flash-induced cytochrome b6 reduction and the steady turnover of the bf)
Function: evolution (cytochrome bc1-complexes of animals and bacteria, as well as related cytochrome b6 f complexes of plants and cyanobacteria are dimeric quinol:cytochrome c/plastocyanin oxidoreductases capable of translocating protons across energy-converting membranes. These enzymes oxidize two quinolmolecules in their catalytic centers P to yield one quinol molecule in another catalytic center N. The simplest cytochrome bc1-complexes of Rhodobacter capsulatus, which contains only 3 subunits, matches the structure of the three catalytic subunits of mitochondrial bc1); Q-cycle in the cytochrome bc1 complex using the X-ray structure of the three catalytic subunits of a dimeric bc1 of phototrophic bacteria, i.e. the X-ray structure of the bc1 of Rhodobacter sphaeroides, PDB entry 2QJY, modificationss of Mitchell's Q-cycle, detailed overview; physiological function (the subunit IV binds single molecules of chlorophyll alpha and beta-carotene, which are likely to be involved in photoprotection)
Localisation: membrane
Subunits: dimer

Hasan, S.S.; Yamashita, E.; Baniulis, D.; Cramer, W.A. Quinone-dependent proton transfer pathways in the photosynthetic cytochrome b6f complex (2013), Proc. Natl. Acad. Sci. USA, 110, 4297-4302.
Organisms: Mastigocladus laminosus
Inhibitors (-): 2-nonyl-4-hydroxyquinoline N-oxide; tridecyl-stigmatellin
Function: proton uptake pathway from the electrochemically negative (n) aqueous phase to the n-side quinone binding site of the complex, and a probable route for proton exit to the positive phase resulting from quinol oxidation, overview. The simplest n-side proton pathway extends from the aqueous phase via Asp20 and Arg207 (cytochrome b6 subunit) to quinone bound axially to heme cn. On the positive side, the heme-proximal Glu78 (subunit IV), which accepts protons from plastosemiquinone, defines a route for H+ transfer to the aqueous phase; physiological function (two-thirds of the proton gradient used for transmembrane free energy storage in oxygenic photosynthesis is generated by the cytochrome b6f complex)
Crystal structure: free enzyme and enzyme complexed with with quinone analogue inhibitors tridecyl-stigmatellin and 2-nonyl-4-hydroxyquinoline N-oxide, X-ray diffraction structure determination at 2.70 A, 3.07 A, and 3.25 A resolution, respectively

Singh, S.K.; Hasan, S.S.; Zakharov, S.D.; Naurin, S.; Cohn, W.; Ma, J.; Whitelegge, J.P.; Cramer, W.A. Trans-membrane signaling in photosynthetic state transitions redox- and structure-dependent interaction in vitro between STT7 kinase and the cytochrome b6f complex (2016), J. Biol. Chem., 291, 21740-21750 .
Organisms: Nostoc sp. PCC 7120 = FACHB-418
Natural substrates and products: plastoquinol + oxidized plastocyanin + H+[side 1] -> plastoquinone + reduced plastocyanin + H+[side 2]
Subunits: homodimer

Shapiguzov, A.; Chai, X.; Fucile, G.; Longoni, P.; Zhang, L.; Rochaix, J.D. Activation of the Stt7/STN7 kinase through dynamic interactions with the cytochrome b6f complex (2016), Plant Physiol., 171, 82-92 .
Organisms: Chlamydomonas reinhardtii
Natural substrates and products: plastoquinol + oxidized plastocyanin + H+[side 1] -> plastoquinone + reduced plastocyanin + H+[side 2]

Ustynyuk, L.; Tikhonov, A. The cytochrome b6f complex DFT modeling of the first step of plastoquinol oxidation by the iron-sulfur protein (2018), J. Organomet. Chem., 867, 290-299 .
Organisms: Chlamydomonas reinhardtii, Mastigocladus laminosus
Localisation: chloroplast [Chlamydomonas reinhardtii]
Crystal structure: modeling of the first step of plastoquinol PQH2 oxidation by the iron-sulfur protein of the Cyt b6f complex. The H-transfer reaction displays a bidirectional mechanism, an electron is directed to the Fe(1) atom of the [Fe2S2] cluster of the iron-sulfur protein, and a proton is accepted by the Nepsilon atom of the His155 residue liganding the Fe(1) atom. Results support a diabatic model of the H-transfer, which implies that the elementary steps of electron and proton transfer occur much more rapidly than the concomitant changes in the system geometry [Mastigocladus laminosus, Chlamydomonas reinhardtii]

Enzyme: EC 7.1.1.6: plastoquinol-plastocyanin reductase.
Stroebel 2003, Names used: cytochrome b6f complex
Popescu 2006, Names used: cytochrome b6f /Rieske Fe-S protein
Zatsman 2006, Names used: cytochrome b6f complex
Finazzi 2005, Names used: cytochrome b6f complex [Chlamydomonas reinhardtii, Mastigocladus laminosus]
Nosenko 2006, Protein: PetC (Q00GM2) (plastid cytochrome b6f-complex iron-sulfur subunit protein)
Nosenko 2006, Names used: cytochrome b6/f complex; cytochrome b6f; RISP
Rosso 2006, Names used: Cyt f complex; cytochrome b6 f complex; IM protein
Alric 2005, Names used: cytochrome b6f complex
Reisinger 2008, Protein: L. var. Steffi
Reisinger 2008, Names used: cytochrome b6f complex
Schoettler 2007, Names used: cytochrome b6f complex
Lezhneva 2008, Names used: cytochrome b6f complex
Dashdorj 2007, Names used: cytochrome b(6)f complex
Lyska 2007, Names used: cytochrome b6f complex
Schwenkert 2007, Protein: Petit Havana
Schwenkert 2007, Names used: Cyt b6 f; cytochrome b6 f complex
Schneider 2007, Protein: petN (P72717), petG (P74149) (petN (P72717): cytochrome b6-f complex subunit petN; petG (P74149): cytochrome b6-f complex subunit petG)
Schneider 2007, Names used: PetG; PetL; PetN
Yan 2008, Names used: cytochrome b6f complex
de Lacroix de Lavalette 2009, Names used: cytochrome b6f complex; quinol:plastocyanin oxidoreductase
Baniulis 2009, Names used: cytochrome b6f complex; plastoquinol-plastocyanin oxidoreductase
Baniulis 2008, Names used: cytochrome b6f complex [Chlamydomonas reinhardtii, Mastigocladus laminosus]
Sang 2010, Names used: Cyt b6f complex; cytochrome b6f complex; Rieske Fe-S protein
Twigg 2009, Names used: Cyt b6f complex; cytochrome b6f complex
Baniulis 2011, Names used: cytochrome b6f complex [Spinacia oleracea, Nostoc sp., Mastigocladus laminosus]; plastoquinol:plastocyanin/cytochrome c6 oxidoreductase [Spinacia oleracea, Nostoc sp., Mastigocladus laminosus]
Ma 2009, Names used: Cyt b6f complex; cytochrome b6f complex
Hasan 2013a, Protein: petB (P83791)
Hasan 2013a, Names used: Cyt b6 f; cytochrome b6 f; cytochrome b6 f complex
Mulkidjanian 2010, Names used: cytochrome b6 f complex; quinol:plastocyanin oxidoreductase
Hasan 2013b, Names used: photosynthetic cytochrome b6f complex
Singh 2016, Protein: petC1 (Q93SX0)
Singh 2016, Names used: cytochrome b6f complex
Shapiguzov 2016, Names used: Cyt b6 f; cytochrome b6 f complex
Ustynyuk 2018, Protein: petA (P23577) (subunit PetA) [Chlamydomonas reinhardtii]; petB (P83791) (subunit PetB) [Mastigocladus laminosus]
Ustynyuk 2018, Names used: cytochrome b6f [Mastigocladus laminosus]; PetA [Chlamydomonas reinhardtii]; PetB [Mastigocladus laminosus]